Hijack of ubiquitination by SARS-CoV-2
Organism: Homo sapiens. WikiPathways WP4860.
Classified as: severe acute respiratory syndrome; peripheral blood mononuclear cell; COVID-19; regulatory pathway; viral infectious disease; disease pathway; altered ubiquitin/proteasome degradation pathway

SARS-CoV-2 includes a novel Orf10 that interacts with muliple members of the Cullin 2 ubiquitin ligase complex as determined by AP-MS (Gordon 2020). The strongest interaction is with ZYG11B, a substrate adaptor for CUL2. By binding this complex, Orf10 might be able to hijack its activity. The hijacking of ubiquitination machinery is a common strategy of viruses to direct the degradation of viral restriction factors, for example. Also depicted here is the required neddylation (N8) of CUL2 by the NAE enzyme complex. The ability of this enzyme to transfer N8 to CUL2 is inhibited by the small molecule Pevonedistat.

Steps of the pathway:
- UBA3 {N8} leads to CUL2 {N8} (dashed line; Same citation as pathway; PMID 32353859)
- E2 (CBFB) {Ub} leads to Substrate {Ub} (dashed line; PMID 22088887)
- Pevonedistat inhibits NAE1:UBA3 {N8} complex (PMID 22088887)
- Substrate {Ub} leads to [Proteasome degradation] (PMID 22088887)

Also drawn, without a connecting line: orf10:CUL2 {N8}:ELOC:ELOB:RBX1:E2 (CBFB) {Ub}:ZYG11B complex

Gene products (8): NAE1, UBA3, CUL2, ELOC, ELOB, RBX1, CBFB, ZYG11B

Small molecules: Pevonedistat (Wikidata Q25100575)

Linked pathways: Proteasome degradation
Diagram labels: NAE; CUL2(ZYG11B)
Literature for components:
- ZYG11B: PMID 17304241
References:
- David E. Gordon et al. (2020) A SARS-CoV-2-Human Protein-Protein Interaction Map Reveals Drug Targets and Potential Drug Repurposing Nature. PMID 32353859
- Vasudevan S et al. (2007) The Caenorhabditis elegans cell-cycle regulator ZYG-11 defines a conserved family of CUL-2 complex components. EMBO Rep. PMID 17304241
- Edelmann MJ et al. (2011) Pharmacological targets in the ubiquitin system offer new ways of treating cancer, neurodegenerative disorders and infectious diseases. Expert Rev Mol Med. PMID 22088887